Organism: Escherichia coli O17:K52:H18 (strain UMN026 / ExPEC)

Sub-pathway: L-seryl-tRNA(Sec) from L-serine and tRNA(Sec)
Step 1 of 1: Serine--tRNA ligase, gene serS (ECUMN_1088), UniProt B7NAP4, EC 6.1.1.11
  tRNA(Ser) + L-serine + ATP = L-seryl-tRNA(Ser) + AMP + diphosphate + H(+) [RHEA:12292]
  tRNA(Sec) + L-serine + ATP = L-seryl-tRNA(Sec) + AMP + diphosphate + H(+) [RHEA:42580]
  Location: Cytoplasm
  Evidence for the pathway: by sequence model

Sub-pathway: selenocysteinyl-tRNA(Sec) from L-seryl-tRNA(Sec) (bacterial route)
Step 1 of 1: L-seryl-tRNA(Sec) selenium transferase, gene selA (ECUMN_4106), UniProt B7NEP6, EC 2.9.1.1
  L-seryl-tRNA(Sec) + selenophosphate + H(+) = L-selenocysteinyl-tRNA(Sec) + phosphate [RHEA:22728]
  Cofactors: pyridoxal 5'-phosphate
  Location: Cytoplasm
  Function: Converts seryl-tRNA(Sec) to selenocysteinyl-tRNA(Sec) required for selenoprotein biosynthesis.
  Evidence for the pathway: by sequence model

Pathway: selenocysteinyl-tRNA(Sec) biosynthesis (aminoacyl-trna biosynthesis) in Escherichia coli O17:K52:H18 (strain UMN026 / ExPEC).
